SOX2 (SRY-box transcription factor 2) (part 2 of 2)
Homo sapiens, CollecTRI2

Regulator class: DNA-binding transcription factor
Content: signed links from curated resources and from text mining of abstracts (ExTRI2); counts in brackets are statements of an increase or a decrease

Repressed targets, continued:
- CD70 (CD70 molecule): ExTRI2; PMID 33574085
- CDH1 (cadherin 1): ExTRI2 (2 up, 7 down); PMID 31316613, 22912670, 23917223, 24833089, 36566021, 27634934, 31417271, 20621050
- CDH17 (cadherin 17): ExTRI2; PMID 30733645
- CDK4 (cyclin dependent kinase 4): ExTRI2; PMID 31281582
- CDKN1A (cyclin dependent kinase inhibitor 1A): ExTRI2, Pavlidis2021 (3 up, 13 down); PMID 26846300, 22194602, 28188685, 29262545, 23451179, 26960758, 37923100, 23917223 and 3 more
- CDKN2B (cyclin dependent kinase inhibitor 2B): ExTRI2 (0 up, 2 down); PMID 32975900
- CDX2 (caudal type homeobox 2): ExTRI2, NTNU Curated (6 up, 13 down); PMID 20384793, 22902753, 27096226, 30733645, 27913994, 27411517, 19520737, 22791809 and 2 more
- CITED2 (Cbp/p300 interacting transactivator with ED-rich tail 2): ExTRI2 (1 up, 1 down); PMID 18440989
- CLCN3 (Cl-/H+ antiporter 3): ExTRI2 (2 up, 1 down); PMID 36069232
- COL11A2 (collagen type XI alpha 2 chain): ExTRI2 (0 up, 2 down); PMID 29511458
- CORIN (corin, serine peptidase): ExTRI2; PMID 35858560
- CRMP1 (collapsin response mediator protein 1): ExTRI2 (0 up, 2 down); PMID 37098623
- CSNK2A2 (casein kinase 2 alpha 2): ExTRI2; PMID 7750169
- CTBP2 (C-terminal binding protein 2): ExTRI2, NTNU Curated (1 up, 1 down); PMID 18831784
- CYLD (CYLD lysine 63 deubiquitinase): ExTRI2 (0 up, 3 down); PMID 33952719
- DAB2 (DAB adaptor protein 2): ExTRI2; PMID 27933291
- DCT (dopachrome tautomerase): ExTRI2; PMID 35858560
- DCTN6 (dynactin subunit 6): ExTRI2 (1 up, 2 down); PMID 22469032, 26969300, 23917223, 18268498
- DDIT4 (DNA damage inducible transcript 4): ExTRI2; PMID 23974095
- DEPTOR (DEP domain containing MTOR interacting protein): ExTRI2; PMID 23974095
- EBF1 (EBF transcription factor 1): ExTRI2 (0 up, 2 down); PMID 32975900
- EOMES (eomesodermin): ExTRI2; PMID 33622105, 21103067
- EPCAM (epithelial cell adhesion molecule): ExTRI2 (1 up, 1 down); PMID 27758880, 28393933
- ERBB2 (erb-b2 receptor tyrosine kinase 2): ExTRI2 (1 up, 1 down); PMID 26116536, 32930253
- EZH2 (enhancer of zeste 2 polycomb repressive complex 2 subunit): ExTRI2; PMID 25501223
- FGF3 (fibroblast growth factor 3): ExTRI2, TFactS, NTNU Curated (2 up, 2 down); PMID 15082719
- FGFR2 (fibroblast growth factor receptor 2): ExTRI2; PMID 21103067
- FOLH1 (folate hydrolase 1): ExTRI2; PMID 31345636
- FOXA1 (forkhead box A1): ExTRI2 (0 up, 3 down); PMID 25016694
- FOXO1 (forkhead box O1): ExTRI2 (1 up, 2 down); PMID 36293387, 31844113, 32094299, 24116102, 37524903
- FOXO3 (forkhead box O3): ExTRI2 (0 up, 2 down); PMID 31296961, 28465359
- FZD7 (frizzled class receptor 7): ExTRI2 (1 up, 1 down); PMID 32703490
- HAMP (hepcidin antimicrobial peptide): ExTRI2 (0 up, 5 down); PMID 25943891
- HBEGF (heparin binding EGF like growth factor): ExTRI2 (4 up, 1 down); PMID 32322668, 30772301, 34182610
- HEY2 (hes related family bHLH transcription factor with YRPW motif 2): ExTRI2 (1 up, 2 down); PMID 32975900, 26451648
- HNF4A (hepatocyte nuclear factor 4 alpha): ExTRI2; PMID 30733645
- HOPX (HOP homeobox): ExTRI2; PMID 29980786
- IDH1 (isocitrate dehydrogenase (NADP(+)) 1): ExTRI2; PMID 33578097
- IL6 (interleukin 6): ExTRI2; PMID 35227273
- ISL1 (ISL LIM homeobox 1): ExTRI2, TRRUST, DoRothEA_A (0 up, 3 down); PMID 20739473, 31227770
- LAMA1 (laminin subunit alpha 1): ExTRI2; PMID 19328208, 21983115
- LEF1 (lymphoid enhancer binding factor 1): ExTRI2, NTNU Curated (0 up, 6 down); PMID 24487391, 27660324
- LEFTY1 (left-right determination factor 1): ExTRI2, NTNU Curated, Pavlidis2021 (3 up, 1 down); PMID 16954384, 18238855
- LLGL2 (LLGL scribble cell polarity complex component 2): ExTRI2; PMID 36131361
- MAP4K4 (mitogen-activated protein kinase kinase kinase kinase 4): ExTRI2; PMID 24233838
- MC1R (melanocortin 1 receptor): ExTRI2; PMID 35858560
- MIR145 (microRNA 145): ExTRI2; PMID 28833141
- MIR186 (microRNA 186): ExTRI2; PMID 32812642
- MIR200C (microRNA 200c): ExTRI2; PMID 24658157
- MIR223 (microRNA 223): ExTRI2 (0 up, 2 down); PMID 29110214
- MIR31 (microRNA 31): ExTRI2; PMID 29380422
- MKI67 (marker of proliferation Ki-67): TRRUST; PMID 20739473
- MMP7 (matrix metallopeptidase 7): ExTRI2 (1 up, 1 down); PMID 32703490
- MPZ (myelin protein zero): ExTRI2; PMID 15695336
- MTF2 (metal response element binding transcription factor 2): ExTRI2; PMID 18831784
- MTOR (mechanistic target of rapamycin kinase): ExTRI2, NTNU Curated (1 up, 4 down); PMID 24209762, 24700142
- MUC15 (mucin 15, cell surface associated): ExTRI2 (1 up, 1 down); PMID 26569340, 35236826, 25380620, 26683522
- MUC2 (mucin 2, oligomeric mucus/gel-forming): ExTRI2 (1 up, 3 down); PMID 27096226, 19520737, 27913994
- MYCN (MYCN proto-oncogene, bHLH transcription factor): ExTRI2, Pavlidis2021 (2 up, 2 down); PMID 21532573, 26398570, 27449038
- NCAM1 (neural cell adhesion molecule 1): GEREDB; PMID 10648237
- NEUROD1 (neuronal differentiation 1): ExTRI2, Pavlidis2021 (1 up, 1 down); PMID 25825708, 34593608, 19701198
- NF2 (NF2, moesin-ezrin-radixin like (MERLIN) tumor suppressor): ExTRI2; PMID 25832504
- NKX2-1 (NK2 homeobox 1): ExTRI2, Pavlidis2021 (6 up, 2 down); PMID 23444355, 21303850, 29980786
- NOTCH2 (notch receptor 2): ExTRI2; PMID 25184679
- NPY (neuropeptide Y): ExTRI2 (0 up, 2 down); PMID 24053666
- ORAI1 (ORAI calcium release-activated calcium modulator 1): ExTRI2; PMID 21415100, 29359518
- OTX2 (orthodenticle homeobox 2): ExTRI2 (1 up, 1 down); PMID 27019633, 30567463, 29732603
- PDPN (podoplanin): ExTRI2 (1 up, 1 down); PMID 26464673
- PHLDB2 (pleckstrin homology like domain family B member 2): ExTRI2 (1 up, 1 down); PMID 37614011
- PITX2 (paired like homeodomain 2): ExTRI2; PMID 27660324, 32439755
- PLAC1 (placenta associated 1): ExTRI2, TRRUST (0 up, 3 down); PMID 21304604
- PML (PML nuclear body scaffold): ExTRI2; PMID 37058447
- POU4F2 (POU class 4 homeobox 2): ExTRI2, TRRUST (0 up, 2 down); PMID 20739473
- PRKAA1 (protein kinase AMP-activated catalytic subunit alpha 1): ExTRI2 (0 up, 2 down); PMID 23974095
- PTPN1 (protein tyrosine phosphatase non-receptor type 1): ExTRI2; PMID 33158915
- RBM28 (RNA binding motif protein 28): ExTRI2; PMID 33593819
- RELA (RELA proto-oncogene, NF-kB subunit): ExTRI2 (1 up, 1 down); PMID 31922212, 29044882
- REN (renin): ExTRI2; PMID 36773748
- RHO (rhodopsin): ExTRI2, TRRUST, DoRothEA_A (0 up, 3 down); PMID 20739473
- RPS3A (ribosomal protein S3A): ExTRI2 (0 up, 3 down); PMID 25413056
- RUNX2 (RUNX family transcription factor 2): ExTRI2 (2 up, 2 down); PMID 36547788, 35255002, 28234623
- SFRP2 (secreted frizzled related protein 2): ExTRI2 (1 up, 1 down); PMID 26809499, 33207226
- SFRP5 (secreted frizzled related protein 5): ExTRI2; PMID 22819339
- SMAD2 (SMAD family member 2): ExTRI2; PMID 34244990
- SMAD3 (SMAD family member 3): ExTRI2; PMID 34244990
- SMAD4 (SMAD family member 4): ExTRI2 (1 up, 1 down); PMID 34244990, 7750169, 33376627
- SOX17 (SRY-box transcription factor 17): ExTRI2; PMID 19736317, 25851587
- SOX3 (SRY-box transcription factor 3): ExTRI2, GEREDB (0 up, 2 down); PMID 18638478
- SOX9 (SRY-box transcription factor 9): ExTRI2 (2 up, 2 down); PMID 26878385, 30622340, 27758880, 37720443
- SP100 (SP100 nuclear body protein): ExTRI2; PMID 37058447
- SP7 (Sp7 transcription factor): ExTRI2 (1 up, 1 down); PMID 35255002, 28234623
- SPP1 (secreted phosphoprotein 1): ExTRI2, TFactS, GEREDB (0 up, 2 down); PMID 9649510, 36547788
- TDO2 (tryptophan 2,3-dioxygenase): ExTRI2; PMID 33574085
- TET2 (tet methylcytosine dioxygenase 2): ExTRI2 (0 up, 2 down); PMID 35136034
- THY1 (Thy-1 cell surface antigen): ExTRI2 (0 up, 2 down); PMID 22619682
- TJP1 (tight junction protein 1): ExTRI2; PMID 23917223
- TNF (tumor necrosis factor): ExTRI2; PMID 35227273, 36932385
- TRIM33 (tripartite motif containing 33): ExTRI2, Pavlidis2021 (0 up, 6 down); PMID 25961934
- TUBB3 (tubulin beta 3 class III): ExTRI2, TRRUST (1 up, 1 down); PMID 20739473, 20855650
- TWIST1 (twist family bHLH transcription factor 1): ExTRI2, Pavlidis2021 (2 up, 3 down); PMID 23815808, 23917223, 28835684
- UBE2S (ubiquitin conjugating enzyme E2 S): ExTRI2; PMID 26292759
- USP4 (ubiquitin specific peptidase 4): ExTRI2; PMID 7750169, 33376627
- UTF1 (undifferentiated embryonic cell transcription factor 1): ExTRI2, TFactS, Pavlidis2021 (2 up, 2 down); PMID 10409735, 17324942, 29487166, 18238855, 29097685, 15923625, 20123703, 12136102 and 2 more
- VDR (vitamin D receptor): ExTRI2; PMID 32316697
- WLS (Wnt ligand secretion mediator): ExTRI2; PMID 26809499
- WWC1 (WW and C2 domain containing 1): ExTRI2 (0 up, 2 down); PMID 25832504, 31560173
- XIST (X inactive specific transcript): ExTRI2 (0 up, 3 down); PMID 21982142, 21085182
- ZNF423 (zinc finger protein 423): ExTRI2 (0 up, 2 down); PMID 32975900

Targets with no sign in the literature, given a positive sign by the database's default rules (113):
- DVL3 (dishevelled segment polarity protein 3): ExTRI2; PMID 23545177
- CRIPTO3 (cripto, EGF-CFC family member 3): ExTRI2; PMID 16846370
- ME2 (malic enzyme 2): ExTRI2; PMID 27579714
- TP73 (tumor protein p73): ExTRI2; PMID 33622105
- SESN3 (sestrin 3): ExTRI2; PMID 27466818
- WNT7A (Wnt family member 7A): ExTRI2; PMID 29161339
- KIF20A (kinesin family member 20A): ExTRI2; PMID 7715770
- TRPC1 (transient receptor potential cation channel subfamily C member 1): ExTRI2; PMID 29359518
- HES6 (hes family bHLH transcription factor 6): NTNU Curated; PMID 17611704
- MIR335 (microRNA 335): ExTRI2; PMID 31590919
- SETD7 (SET domain containing 7, histone lysine methyltransferase): ExTRI2; PMID 27439711
- PCNA (proliferating cell nuclear antigen): ExTRI2; PMID 31257482
- MIR1251 (microRNA 1251): ExTRI2; PMID 35321017
- GAS2L1 (growth arrest specific 2 like 1): ExTRI2; PMID 16846370
- FLT1 (fms related receptor tyrosine kinase 1): ExTRI2; PMID 30674935
- GJA1 (gap junction protein alpha 1): ExTRI2; PMID 16846370
- CDK1 (cyclin dependent kinase 1): ExTRI2; PMID 37169162, 7715770
- VPREB1 (V-set pre-B cell surrogate light chain 1): ExTRI2; PMID 20621055
- CEBPB (CCAAT enhancer binding protein beta): ExTRI2; PMID 29581460
- CLDN4 (claudin 4): ExTRI2; PMID 31257482
- MIR4255 (microRNA 4255): ExTRI2; PMID 32905473, 34888488
- KDM2B (lysine demethylase 2B): ExTRI2; PMID 23502314
- NCAPG (non-SMC condensin I complex subunit G): ExTRI2; PMID 7715770
- L1TD1 (LINE1 type transposase domain containing 1): ExTRI2, TRRUST; PMID 22162396
- PTCH1 (patched 1): ExTRI2; PMID 26893459
- OCLN (occludin): ExTRI2; PMID 31257482
- DKK3 (dickkopf Wnt signaling pathway inhibitor 3): ExTRI2; PMID 23545177
- ZIC3 (Zic family zinc finger 3): ExTRI2, GEREDB; PMID 17267691
- CER1 (cerberus 1, DAN family BMP antagonist): ExTRI2; PMID 20211162
- COL1A2 (collagen type I alpha 2 chain): ExTRI2; PMID 33455278
- WNT2B (Wnt family member 2B): ExTRI2; PMID 29609590
- WNT3A (Wnt family member 3A): ExTRI2; PMID 33622105
- BUB1B (BUB1 mitotic checkpoint serine/threonine kinase B): ExTRI2; PMID 7715770
- ATXN1 (ataxin 1): ExTRI2; PMID 25210856
- ZBTB18 (zinc finger and BTB domain containing 18): ExTRI2; PMID 22119643
- KDM8 (lysine demethylase 8 (putative)): ExTRI2; PMID 31232700
- GAS5 (growth arrest specific 5): ExTRI2; PMID 27811843
- ZEB2 (zinc finger E-box binding homeobox 2): ExTRI2; PMID 20074535
- SLC16A3 (solute carrier family 16 member 3): ExTRI2; PMID 35067686
- COL1A1 (collagen type I alpha 1 chain): ExTRI2; PMID 33455278
- SNHG6 (small nucleolar RNA host gene 6): ExTRI2; PMID 34485294
- KIF2C (kinesin family member 2C): ExTRI2; PMID 7715770
- ME1 (malic enzyme 1): ExTRI2; PMID 27579714
- POU4F3 (POU class 4 homeobox 3): ExTRI2; PMID 31227770
- HES3 (hes family bHLH transcription factor 3): ExTRI2, NTNU Curated; PMID 17611704
- RRM2 (ribonucleotide reductase regulatory subunit M2): ExTRI2; PMID 7715770
- ZNF510 (zinc finger protein 510): ExTRI2; PMID 23954693
- EPAS1 (endothelial PAS domain protein 1): ExTRI2; PMID 31266772
- CYP3A7 (cytochrome P450 family 3 subfamily A member 7): ExTRI2; PMID 27236156
- CDK6 (cyclin dependent kinase 6): ExTRI2; PMID 32194860
- CLDN6 (claudin 6): ExTRI2; PMID 24970044
- PBK (PDZ binding kinase): ExTRI2; PMID 7715770
- APEX1 (apurinic/apyrimidinic endodeoxyribonuclease 1): ExTRI2; PMID 35059870
- ICAM1 (intercellular adhesion molecule 1): ExTRI2; PMID 25444903
- TST (thiosulfate sulfurtransferase): ExTRI2; PMID 35067686
- CCNA2 (cyclin A2): ExTRI2; PMID 7715770
- RET (ret proto-oncogene): ExTRI2; PMID 24937695
- BMP6 (bone morphogenetic protein 6): ExTRI2; PMID 23153495
- LGALS3 (galectin 3): ExTRI2; PMID 26447186
- IRF5 (interferon regulatory factor 5): ExTRI2; PMID 33780016
- SALL4 (spalt like transcription factor 4): ExTRI2; PMID 21761559
- IL17A (interleukin 17A): ExTRI2; PMID 36932385
- TOP2A (DNA topoisomerase II alpha): ExTRI2; PMID 7715770
- HRC (histidine rich calcium binding protein): NTNU Curated; PMID 15863505
- PFKP (phosphofructokinase, platelet): ExTRI2; PMID 35067686
- DLGAP1 (DLG associated protein 1): DoRothEA_A
- ETV4 (ETS variant transcription factor 4): ExTRI2; PMID 24590290
- NUSAP1 (nucleolar and spindle associated protein 1): ExTRI2; PMID 7715770
- ZEB1 (zinc finger E-box binding homeobox 1): ExTRI2; PMID 28122245
- PSAT1 (phosphoserine aminotransferase 1): ExTRI2; PMID 27476977
- FBXO15 (F-box protein 15): ExTRI2; PMID 15557334
- SOSTDC1 (sclerostin domain containing 1): ExTRI2; PMID 23153495
- CCL3 (C-C motif chemokine ligand 3): ExTRI2; PMID 25444903
- NTRK2 (neurotrophic receptor tyrosine kinase 2): ExTRI2; PMID 22265740
- ELAVL2 (ELAV like RNA binding protein 2): ExTRI2; PMID 32440821
- PMP22 (peripheral myelin protein 22): ExTRI2; PMID 16846370
- NDC80 (NDC80 kinetochore complex component): ExTRI2; PMID 7715770
- FOXJ3 (forkhead box J3): ExTRI2; PMID 32905473, 34888488
- TFEB (transcription factor EB): ExTRI2; PMID 33795648
- CDC20 (cell division cycle 20): ExTRI2; PMID 7715770
- SLC46A1 (solute carrier family 46 member 1): ExTRI2; PMID 35067686
- TTK (TTK protein kinase): ExTRI2; PMID 7715770
- IRF1 (interferon regulatory factor 1): ExTRI2; PMID 15920534
- RMST (rhabdomyosarcoma 2 associated transcript): ExTRI2; PMID 35321017
- CERK (ceramide kinase): ExTRI2; PMID 35067686
- SHCBP1 (SHC binding and spindle associated 1): ExTRI2; PMID 32003010
- ECHS1 (enoyl-CoA hydratase, short chain 1): ExTRI2; PMID 35067686
- RAB31 (RAB31, member RAS oncogene family): ExTRI2; PMID 32905473, 34888488
- WEE1 (WEE1 G2 checkpoint kinase): ExTRI2; PMID 37169162
- CXCR4 (C-X-C motif chemokine receptor 4): ExTRI2; PMID 33622105
- MITF (melanocyte inducing transcription factor): ExTRI2; PMID 22571403
- RLIM (ring finger protein, LIM domain interacting): ExTRI2, NTNU Curated; PMID 21544581
- SOX18 (SRY-box transcription factor 18): ExTRI2; PMID 21211035
- ALKBH1 (alkB homolog 1, histone H2A dioxygenase): ExTRI2; PMID 26765775
- GBX2 (gastrulation brain homeobox 2): ExTRI2; PMID 29732603
- DPPA4 (developmental pluripotency associated 4): ExTRI2, NTNU Curated; PMID 16846370, 18366076, 21761559
- CRIPTO (cripto, EGF-CFC family member): NTNU Curated; PMID 16846370
- KIT (KIT proto-oncogene, receptor tyrosine kinase): ExTRI2, NTNU Curated; PMID 23553930, 30566254
- BCL9 (BCL9 transcription coactivator): ExTRI2; PMID 29609590
- EYA1 (EYA transcriptional coactivator and phosphatase 1): ExTRI2; PMID 31227770
- TPX2 (TPX2 microtubule nucleation factor): ExTRI2; PMID 7715770
- ME3 (malic enzyme 3): ExTRI2; PMID 27579714
- LPCAT4 (lysophosphatidylcholine acyltransferase 4): ExTRI2; PMID 35067686
- DIDO1 (death inducer-obliterator 1): ExTRI2; PMID 24347171
- DVL1 (dishevelled segment polarity protein 1): ExTRI2; PMID 23545177
- BCL11A (BCL11 transcription factor A): ExTRI2; PMID 30127402
- KIF11 (kinesin family member 11): ExTRI2; PMID 7715770
- HOXB1 (homeobox B1): ExTRI2, NTNU Curated; PMID 22718759, 20371328, 14559893, 22396547
- F2R (coagulation factor II thrombin receptor): ExTRI2; PMID 7346046
- MMD2 (monocyte to macrophage differentiation associated 2): ExTRI2; PMID 29161339
- KMT5A (lysine methyltransferase 5A): ExTRI2; PMID 30127402
- AKT2 (AKT serine/threonine kinase 2): ExTRI2; PMID 29161339
- MIR124-3 (microRNA 124-3): ExTRI2; PMID 35421359
